Organism: Halalkalibacterium halodurans (strain ATCC BAA-125 / DSM 18197 / FERM 7344 / JCM 9153 / C-125) (Bacillus halodurans)

Sub-pathway: D-glyceraldehyde 3-phosphate and acetaldehyde from 2-deoxy-alpha-D-ribose 1-phosphate
Step 1 of 2: Phosphopentomutase, gene deoB (BH1530), UniProt Q9KCN9, EC 5.4.2.7
  2-deoxy-alpha-D-ribose 1-phosphate = 2-deoxy-D-ribose 5-phosphate [RHEA:27658]
  alpha-D-ribose 1-phosphate = D-ribose 5-phosphate [RHEA:18793]
  Cofactors: Mn(2+)
  Location: Cytoplasm
  Evidence for the pathway: by sequence model
Step 2 of 2: Deoxyribose-phosphate aldolase, gene deoC (BH1352), UniProt Q9KD67, EC 4.1.2.4
  2-deoxy-D-ribose 5-phosphate = D-glyceraldehyde 3-phosphate + acetaldehyde [RHEA:12821]
  Location: Cytoplasm
  Evidence for the pathway: by sequence model

Pathway: 2-deoxy-D-ribose 1-phosphate degradation (carbohydrate degradation) in Halalkalibacterium halodurans (strain ATCC BAA-125 / DSM 18197 / FERM 7344 / JCM 9153 / C-125) (Bacillus halodurans).
